# Acetylspiramycin (JP18)
KEGG drug D02420
Also called: Spiramycin II

Properties
  Formula: C45H76N2O15
  Exact mass: 884.5246
  Mol weight: 885.09

Efficacy
  Antibiotic, Protein biosynthesis inhibitor

Targets
  50S ribosomal subunit

Pathways of the targets
  Ribosome (ko03010)

Class
  Antibacterial
  DG01551  Macrolide antibiotic
  DG01876  16-Membered ring macrolide antibiotic

Classification
  Anatomical Therapeutic Chemical (ATC) classification > J ANTIINFECTIVES FOR SYSTEMIC USE > J01 ANTIBACTERIALS FOR SYSTEMIC USE > J01F MACROLIDES, LINCOSAMIDES AND STREPTOGRAMINS > J01FA Macrolides > J01FA02 Spiramycin
  Therapeutic category of drugs in Japan > 6  Agents against pathologic organisms and parasites > 61  Antibiotics > 614  Acting mainly on gram-positive bacteria and mycoplasma > 6142  Spiramycin antibiotics
  Drug groups > Antibacterial > DG01551  Macrolide antibiotic > DG01876  16-Membered ring macrolide antibiotic > DG00602  Spiramycin
  Drug classes > Antibacterial > DG01551  Macrolide antibiotic
  Antimicrobials > Antibacterials > Protein biosynthesis inhibitor > Macrolide
  Drugs listed in the Japanese Pharmacopoeia > Chemicals

Comment
  Same as: C12891
  Therapeutic category: 6142
  ATC code: J01FA02
  Chemical structure group: DG00602
  Product (DG00602): D05908<JP> D02420<JP>

Cross-references
  CAS: 24916-51-6
  PubChem: 7849478
  LigandBox: D02420
  NIKKAJI: J209.329D
